ZP3: pathway-derived functional interactions
Reactome functional interaction network. Organism: Homo sapiens.

- ZP3 is functionally linked, without direction, to [same complex, shared input] ADAM2, ADAM20, ADAM21, ADAM30, B4GALT1.
- ZP3 is functionally linked, without direction, to [same complex] OVGP1, ZP1, ZP2, ZP4.